Reaction: 3,4-dihydroxyphthalate carboxy-lyase (3,4-dihydroxybenzoate-forming)
KEGG reaction R01634

Equation:
3,4-Dihydroxyphthalate <=> 3,4-Dihydroxybenzoate + CO2

Compounds:
- CO2 (C00011, CO2)
- 3,4-Dihydroxybenzoate (C00230, C7H6O4)
- 3,4-Dihydroxyphthalate (C03223, C8H6O6)

Substrate-product pairs:
- 3,4-Dihydroxybenzoate / 3,4-Dihydroxyphthalate (RC00569)

Pathways:
- Polycyclic aromatic hydrocarbon degradation (map00624)
- Metabolic pathways (map01100)
- Microbial metabolism in diverse environments (map01120)

Modules:
- Phthalate degradation, phthalate => protocatechuate (M00636)

Enzymes:
- 3,4-dihydroxyphthalate decarboxylase (EC 4.1.1.69)

Orthologs:
- 3,4-dihydroxyphthalate decarboxylase (phtC, K18256)

Cross-references:
- RHEA: 18604
